A mathematical model (Saccharomyces cerevisiae)

62. C-3 sterol dehydrogenase (4-methylzymosterol): 4beta-methylzymosterol-4alpha-carboxylic acid [intracellular] [intracellular] + NAD(+) [intracellular] [intracellular] <=> 3-dehydro-4-methylzymosterol [intracellular] [intracellular] + carbon dioxide [intracellular] [intracellular] + H+ [intracellular] [intracellular] + NADH [intracellular] [intracellular]
   modifiers: 3-dehydro-4-methylzymosterol [intracellular] [intracellular], 4beta-methylzymosterol-4alpha-carboxylic acid [intracellular] [intracellular], carbon dioxide [intracellular] [intracellular], H+ [intracellular] [intracellular], NAD(+) [intracellular] [intracellular], NADH [intracellular] [intracellular]
   rate = intracellular * function_62(Keq_r_0262, Vmax_r_0262, intracellular, kmp_s_0215r_0262, kmp_s_0470r_0262, kmp_s_0763_br_0262, kmp_s_1087r_0262, kms_s_0303r_0262, kms_s_1082r_0262, s_0215, s_0303, s_0470, s_0763_b, s_1082, s_1087)
   with Keq_r_0262 = 0.0348439, Vmax_r_0262 = 0.0785834, kmp_s_0215r_0262 = 0.549, kmp_s_0470r_0262 = 1, kmp_s_0763_br_0262 = 0.549, kmp_s_1087r_0262 = 0.0867353, kms_s_0303r_0262 = 0.549, kms_s_1082r_0262 = 1.50326
   GENE_ASSOCIATION:YGL001C
63. C-3 sterol keto reductase (4-methylzymosterol): 3-dehydro-4-methylzymosterol [intracellular] [intracellular] + H+ [intracellular] [intracellular] + NADPH [intracellular] [intracellular] <=> 4alpha-methylzymosterol [intracellular] [intracellular] + NADP(+) [intracellular] [intracellular]
   modifiers: 3-dehydro-4-methylzymosterol [intracellular] [intracellular], 4alpha-methylzymosterol [intracellular] [intracellular], H+ [intracellular] [intracellular], NADP(+) [intracellular] [intracellular], NADPH [intracellular] [intracellular]
   rate = intracellular * function_63(Keq_r_0263, Vmax_r_0263, intracellular, kmp_s_0302r_0263, kmp_s_1091r_0263, kms_s_0215r_0263, kms_s_0763_br_0263, kms_s_1096r_0263, s_0215, s_0302, s_0763_b, s_1091, s_1096)
   with Keq_r_0263 = 2.00364, Vmax_r_0263 = 0.0454962, kmp_s_0302r_0263 = 0.549, kmp_s_1091r_0263 = 0.549, kms_s_0215r_0263 = 0.549, kms_s_0763_br_0263 = 0.549, kms_s_1096r_0263 = 0.549
   GENE_ASSOCIATION:YLR100W
64. C-3 sterol keto reductase (zymosterol): H+ [intracellular] [intracellular] + NADPH [intracellular] [intracellular] + zymosterol intermediate 2 [intracellular] [intracellular] <=> NADP(+) [intracellular] [intracellular] + zymosterol [intracellular] [intracellular]
   modifiers: H+ [intracellular] [intracellular], NADP(+) [intracellular] [intracellular], NADPH [intracellular] [intracellular], zymosterol [intracellular] [intracellular], zymosterol intermediate 2 [intracellular] [intracellular]
   rate = intracellular * function_64(Keq_r_0264, Vmax_r_0264, intracellular, kmp_s_1091r_0264, kmp_s_1447r_0264, kms_s_0763_br_0264, kms_s_1096r_0264, kms_s_1458r_0264, s_0763_b, s_1091, s_1096, s_1447, s_1458)
   with Keq_r_0264 = 2.00364, Vmax_r_0264 = 0.0454962, kmp_s_1091r_0264 = 0.549, kmp_s_1447r_0264 = 0.549, kms_s_0763_br_0264 = 0.549, kms_s_1096r_0264 = 0.549, kms_s_1458r_0264 = 0.549
   GENE_ASSOCIATION:YLR100W
65. C-4 methyl sterol oxidase: 4alpha-methylzymosterol [intracellular] [intracellular] + H+ [intracellular] [intracellular] + NADPH [intracellular] [intracellular] + oxygen [intracellular] [intracellular] <=> NADP(+) [intracellular] [intracellular] + water [intracellular] [intracellular] + zymosterol intermediate 1a [intracellular] [intracellular]
   modifiers: 4alpha-methylzymosterol [intracellular] [intracellular], H+ [intracellular] [intracellular], NADP(+) [intracellular] [intracellular], NADPH [intracellular] [intracellular], oxygen [intracellular] [intracellular], water [intracellular] [intracellular], zymosterol intermediate 1a [intracellular] [intracellular]
   rate = intracellular * function_65(Keq_r_0265, Vmax_r_0265, intracellular, kmp_s_1091r_0265, kmp_s_1434_br_0265, kmp_s_1455r_0265, kms_s_0302r_0265, kms_s_0763_br_0265, kms_s_1096r_0265, kms_s_1160r_0265, s_0302, s_0763_b, s_1091, s_1096, s_1160, s_1434_b, s_1455)
   with Keq_r_0265 = 2.00364, Vmax_r_0265 = 0.0951282, kmp_s_1091r_0265 = 0.549, kmp_s_1434_br_0265 = 0.549, kmp_s_1455r_0265 = 0.549, kms_s_0302r_0265 = 0.549, kms_s_0763_br_0265 = 0.549, kms_s_1096r_0265 = 0.549, kms_s_1160r_0265 = 0.549
   GENE_ASSOCIATION:YGR060W
66. C-4 methyl sterol oxidase_2: H+ [intracellular] [intracellular] + NADPH [intracellular] [intracellular] + oxygen [intracellular] [intracellular] + zymosterol intermediate 1a [intracellular] [intracellular] <=> NADP(+) [intracellular] [intracellular] + 2 water [intracellular] [intracellular] + zymosterol intermediate 1b [intracellular] [intracellular]
   modifiers: H+ [intracellular] [intracellular], NADP(+) [intracellular] [intracellular], NADPH [intracellular] [intracellular], oxygen [intracellular] [intracellular], water [intracellular] [intracellular], zymosterol intermediate 1a [intracellular] [intracellular], zymosterol intermediate 1b [intracellular] [intracellular]
   rate = intracellular * function_66(Keq_r_0266, Vmax_r_0266, intracellular, kmp_s_1091r_0266, kmp_s_1434_br_0266, kmp_s_1456r_0266, kms_s_0763_br_0266, kms_s_1096r_0266, kms_s_1160r_0266, kms_s_1455r_0266, s_0763_b, s_1091, s_1096, s_1160, s_1434_b, s_1455, s_1456)
   with Keq_r_0266 = 1.1, Vmax_r_0266 = 0.0951282, kmp_s_1091r_0266 = 0.549, kmp_s_1434_br_0266 = 0.549, kmp_s_1456r_0266 = 0.549, kms_s_0763_br_0266 = 0.549, kms_s_1096r_0266 = 0.549, kms_s_1160r_0266 = 0.549, kms_s_1455r_0266 = 0.549
   GENE_ASSOCIATION:YGR060W
67. C-4 methyl sterol oxidase_3: H+ [intracellular] [intracellular] + NADPH [intracellular] [intracellular] + oxygen [intracellular] [intracellular] + zymosterol intermediate 1b [intracellular] [intracellular] <=> NADP(+) [intracellular] [intracellular] + water [intracellular] [intracellular] + zymosterol intermediate 1c [intracellular] [intracellular]
   modifiers: H+ [intracellular] [intracellular], NADP(+) [intracellular] [intracellular], NADPH [intracellular] [intracellular], oxygen [intracellular] [intracellular], water [intracellular] [intracellular], zymosterol intermediate 1b [intracellular] [intracellular], zymosterol intermediate 1c [intracellular] [intracellular]
   rate = intracellular * function_67(Keq_r_0267, Vmax_r_0267, intracellular, kmp_s_1091r_0267, kmp_s_1434_br_0267, kmp_s_1457r_0267, kms_s_0763_br_0267, kms_s_1096r_0267, kms_s_1160r_0267, kms_s_1456r_0267, s_0763_b, s_1091, s_1096, s_1160, s_1434_b, s_1456, s_1457)
   with Keq_r_0267 = 2.00364, Vmax_r_0267 = 0.0951282, kmp_s_1091r_0267 = 0.549, kmp_s_1434_br_0267 = 0.549, kmp_s_1457r_0267 = 0.549, kms_s_0763_br_0267 = 0.549, kms_s_1096r_0267 = 0.549, kms_s_1160r_0267 = 0.549, kms_s_1456r_0267 = 0.549
   GENE_ASSOCIATION:YGR060W
68. C-4 sterol methyl oxidase (4,4-dimethylzymosterol): 14-demethyllanosterol [intracellular] [intracellular] + 3 H+ [intracellular] [intracellular] + 3 NADPH [intracellular] [intracellular] + 3 oxygen [intracellular] [intracellular] <=> 4beta-methylzymosterol-4alpha-carboxylic acid [intracellular] [intracellular] + 3 NADP(+) [intracellular] [intracellular] + 4 water [intracellular] [intracellular]
   modifiers: 14-demethyllanosterol [intracellular] [intracellular], 4beta-methylzymosterol-4alpha-carboxylic acid [intracellular] [intracellular], H+ [intracellular] [intracellular], NADP(+) [intracellular] [intracellular], NADPH [intracellular] [intracellular], oxygen [intracellular] [intracellular], water [intracellular] [intracellular]
   rate = intracellular * function_68(Keq_r_0268, Vmax_r_0268, intracellular, kmp_s_0303r_0268, kmp_s_1091r_0268, kmp_s_1434_br_0268, kms_s_0124r_0268, kms_s_0763_br_0268, kms_s_1096r_0268, kms_s_1160r_0268, s_0124, s_0303, s_0763_b, s_1091, s_1096, s_1160, s_1434_b)
   with Keq_r_0268 = 3.64962, Vmax_r_0268 = 0.0951282, kmp_s_0303r_0268 = 0.549, kmp_s_1091r_0268 = 0.549, kmp_s_1434_br_0268 = 0.549, kms_s_0124r_0268 = 0.549, kms_s_0763_br_0268 = 0.549, kms_s_1096r_0268 = 0.549, kms_s_1160r_0268 = 0.549
   GENE_ASSOCIATION:YGR060W
69. C-8 sterol isomerase: fecosterol [intracellular] [intracellular] <=> episterol [intracellular] [intracellular]
   modifiers: episterol [intracellular] [intracellular], fecosterol [intracellular] [intracellular]
   rate = intracellular * function_69(Keq_r_0270, Vmax_r_0270, intracellular, kmp_s_0627r_0270, kms_s_0669r_0270, s_0627, s_0669)
   with Keq_r_0270 = 1.1, Vmax_r_0270 = 0.00017589, kmp_s_0627r_0270 = 0.549, kms_s_0669r_0270 = 0.549
   GENE_ASSOCIATION:YMR202W
70. C-s24 sterol reductase: ergosta-5,7,22,24(28)-tetraen-3beta-ol [intracellular] [intracellular] + H+ [intracellular] [intracellular] + NADPH [intracellular] [intracellular] <=> ergosterol [intracellular] [intracellular] + NADP(+) [intracellular] [intracellular]
   modifiers: ergosta-5,7,22,24(28)-tetraen-3beta-ol [intracellular] [intracellular], ergosterol [intracellular] [intracellular], H+ [intracellular] [intracellular], NADP(+) [intracellular] [intracellular], NADPH [intracellular] [intracellular]
   rate = intracellular * function_70(Keq_r_0271, Vmax_r_0271, intracellular, kmp_s_0635r_0271, kmp_s_1091r_0271, kms_s_0632r_0271, kms_s_0763_br_0271, kms_s_1096r_0271, s_0632, s_0635, s_0763_b, s_1091, s_1096)
   with Keq_r_0271 = 2.00364, Vmax_r_0271 = 0.0430762, kmp_s_0635r_0271 = 0.549, kmp_s_1091r_0271 = 0.549, kms_s_0632r_0271 = 0.549, kms_s_0763_br_0271 = 0.549, kms_s_1096r_0271 = 0.549
   GENE_ASSOCIATION:YGL012W
71. carbamoyl-phosphate synthase (glutamine-hydrolysing): 2 ATP [intracellular] [intracellular] + bicarbonate [intracellular] [intracellular] + L-glutamine [intracellular] [intracellular] + water [intracellular] [intracellular] <=> 2 ADP [intracellular] [intracellular] + carbamoyl phosphate [intracellular] [intracellular] + 2 H+ [intracellular] [intracellular] + L-glutamate [intracellular] [intracellular] + phosphate [intracellular] [intracellular]
   modifiers: ADP [intracellular] [intracellular], ATP [intracellular] [intracellular], bicarbonate [intracellular] [intracellular], carbamoyl phosphate [intracellular] [intracellular], H+ [intracellular] [intracellular], L-glutamate [intracellular] [intracellular], L-glutamine [intracellular] [intracellular], phosphate [intracellular] [intracellular], water [intracellular] [intracellular]
   rate = intracellular * function_71(Keq_r_0277, Vmax_r_0277, intracellular, kmp_s_0400r_0277, kmp_s_0469r_0277, kmp_s_0763_br_0277, kmp_s_0899r_0277, kmp_s_1207r_0277, kms_s_0446r_0277, kms_s_0458r_0277, kms_s_0907r_0277, kms_s_1434_br_0277, s_0400, s_0446, s_0458, s_0469, s_0763_b, s_0899, s_0907, s_1207, s_1434_b)
   with Keq_r_0277 = 0.821515, Vmax_r_0277 = 7.44478, kmp_s_0400r_0277 = 1.71907, kmp_s_0469r_0277 = 0.549, kmp_s_0763_br_0277 = 0.549, kmp_s_0899r_0277 = 0.549, kmp_s_1207r_0277 = 0.549, kms_s_0446r_0277 = 1.09208, kms_s_0458r_0277 = 0.549, kms_s_0907r_0277 = 0.549, kms_s_1434_br_0277 = 0.549
   GENE_ASSOCIATION:(YJL130C or (YJR109C and YOR303W))
72. catalase: 2 hydrogen peroxide [intracellular] [intracellular] <=> oxygen [intracellular] [intracellular] + 2 water [intracellular] [intracellular]
   modifiers: hydrogen peroxide [intracellular] [intracellular], oxygen [intracellular] [intracellular], water [intracellular] [intracellular]
   rate = intracellular * function_72(Keq_r_0282, Vmax_r_0282, intracellular, kmp_s_1160r_0282, kmp_s_1434_br_0282, kms_s_0801r_0282, s_0801, s_1160, s_1434_b)
   with Keq_r_0282 = 0.6039, Vmax_r_0282 = 0.187549, kmp_s_1160r_0282 = 0.549, kmp_s_1434_br_0282 = 0.549, kms_s_0801r_0282 = 0.549
   GENE_ASSOCIATION:YGR088W or YDR256C
73. CDP-diacylglycerol synthase: CTP [intracellular] [intracellular] + H+ [intracellular] [intracellular] + phosphatidate [intracellular] [intracellular] <=> CDP-diacylglycerol [intracellular] [intracellular] + diphosphate [intracellular] [intracellular]
   modifiers: CDP-diacylglycerol [intracellular] [intracellular], CTP [intracellular] [intracellular], diphosphate [intracellular] [intracellular], H+ [intracellular] [intracellular], phosphatidate [intracellular] [intracellular]
   rate = intracellular * function_73(Keq_r_0284, Vmax_r_0284, intracellular, kmp_s_0485r_0284, kmp_s_0605r_0284, kms_s_0521r_0284, kms_s_0763_br_0284, kms_s_1215r_0284, s_0485, s_0521, s_0605, s_0763_b, s_1215)
   with Keq_r_0284 = 2.00364, Vmax_r_0284 = 0.0367841, kmp_s_0485r_0284 = 0.549, kmp_s_0605r_0284 = 0.549, kms_s_0521r_0284 = 0.549, kms_s_0763_br_0284 = 0.549, kms_s_1215r_0284 = 0.549
   GENE_ASSOCIATION:YBR029C
74. ceramide-1 hydroxylase (24C): H+ [intracellular] [intracellular] + N-tetracosanylsphinganine [intracellular] [intracellular] + NADPH [intracellular] [intracellular] + oxygen [intracellular] [intracellular] <=> N-(24-hydroxytetracosanyl)sphinganine [intracellular] [intracellular] + NADP(+) [intracellular] [intracellular] + water [intracellular] [intracellular]
   modifiers: H+ [intracellular] [intracellular], N-(24-hydroxytetracosanyl)sphinganine [intracellular] [intracellular], N-tetracosanylsphinganine [intracellular] [intracellular], NADP(+) [intracellular] [intracellular], NADPH [intracellular] [intracellular], oxygen [intracellular] [intracellular], water [intracellular] [intracellular]
   rate = intracellular * function_74(Keq_r_0287, Vmax_r_0287, intracellular, kmp_s_1060r_0287, kmp_s_1091r_0287, kmp_s_1434_br_0287, kms_s_0763_br_0287, kms_s_1080r_0287, kms_s_1096r_0287, kms_s_1160r_0287, s_0763_b, s_1060, s_1080, s_1091, s_1096, s_1160, s_1434_b)
   with Keq_r_0287 = 2.00364, Vmax_r_0287 = 0.00584431, kmp_s_1060r_0287 = 0.549, kmp_s_1091r_0287 = 0.549, kmp_s_1434_br_0287 = 0.549, kms_s_0763_br_0287 = 0.549, kms_s_1080r_0287 = 0.549, kms_s_1096r_0287 = 0.549, kms_s_1160r_0287 = 0.549
   GENE_ASSOCIATION:YMR272C
75. ceramide-1 synthase (24C): sphinganine [intracellular] [intracellular] + tetracosanoyl-CoA [intracellular] [intracellular] <=> coenzyme A [intracellular] [intracellular] + H+ [intracellular] [intracellular] + N-tetracosanylsphinganine [intracellular] [intracellular]
   modifiers: coenzyme A [intracellular] [intracellular], H+ [intracellular] [intracellular], N-tetracosanylsphinganine [intracellular] [intracellular], sphinganine [intracellular] [intracellular], tetracosanoyl-CoA [intracellular] [intracellular]
   rate = intracellular * function_75(Keq_r_0290, Vmax_r_0290, intracellular, kmp_s_0514r_0290, kmp_s_0763_br_0290, kmp_s_1080r_0290, kms_s_1325r_0290, kms_s_1355r_0290, s_0514, s_0763_b, s_1080, s_1325, s_1355)
   with Keq_r_0290 = 0.6039, Vmax_r_0290 = 0.00279509, kmp_s_0514r_0290 = 0.549, kmp_s_0763_br_0290 = 0.549, kmp_s_1080r_0290 = 0.549, kms_s_1325r_0290 = 0.549, kms_s_1355r_0290 = 0.549
   GENE_ASSOCIATION:(YHL003C or YKL008C or YPL087W)
76. cholestenol delta-isomerase, lumped reaction: oxygen [intracellular] [intracellular] + S-adenosyl-L-methionine [intracellular] [intracellular] + zymosterol [intracellular] [intracellular] <=> ergosta-5,7,22,24(28)-tetraen-3beta-ol [intracellular] [intracellular] + H+ [intracellular] [intracellular] + S-adenosyl-L-homocysteine [intracellular] [intracellular] + 2 water [intracellular] [intracellular]
   modifiers: ergosta-5,7,22,24(28)-tetraen-3beta-ol [intracellular] [intracellular], H+ [intracellular] [intracellular], oxygen [intracellular] [intracellular], S-adenosyl-L-homocysteine [intracellular] [intracellular], S-adenosyl-L-methionine [intracellular] [intracellular], water [intracellular] [intracellular], zymosterol [intracellular] [intracellular]
   rate = intracellular * function_76(Keq_r_0298, Vmax_r_0298, intracellular, kmp_s_0632r_0298, kmp_s_0763_br_0298, kmp_s_1290r_0298, kmp_s_1434_br_0298, kms_s_1160r_0298, kms_s_1293r_0298, kms_s_1447r_0298, s_0632, s_0763_b, s_1160, s_1290, s_1293, s_1434_b, s_1447)
   with Keq_r_0298 = 0.331541, Vmax_r_0298 = 0.0918388, kmp_s_0632r_0298 = 0.549, kmp_s_0763_br_0298 = 0.549, kmp_s_1290r_0298 = 0.549, kmp_s_1434_br_0298 = 0.549, kms_s_1160r_0298 = 0.549, kms_s_1293r_0298 = 0.549, kms_s_1447r_0298 = 0.549
   GENE_ASSOCIATION:
77. chorismate mutase: chorismate(2-) [intracellular] [intracellular] <=> prephenate(2-) [intracellular] [intracellular]
   modifiers: chorismate(2-) [intracellular] [intracellular], prephenate(2-) [intracellular] [intracellular]
   rate = intracellular * function_77(Keq_r_0304, Vmax_r_0304, intracellular, kmp_s_1258r_0304, kms_s_0500r_0304, s_0500, s_1258)
   with Keq_r_0304 = 1.1, Vmax_r_0304 = 0.3861, kmp_s_1258r_0304 = 0.549, kms_s_0500r_0304 = 0.549
   GENE_ASSOCIATION:YPR060C
78. chorismate synthase: 5-O-(1-carboxyvinyl)-3-phosphoshikimic acid [intracellular] [intracellular] <=> chorismate(2-) [intracellular] [intracellular] + phosphate [intracellular] [intracellular]
   modifiers: 5-O-(1-carboxyvinyl)-3-phosphoshikimic acid [intracellular] [intracellular], chorismate(2-) [intracellular] [intracellular], phosphate [intracellular] [intracellular]
   rate = intracellular * function_78(Keq_r_0306, Vmax_r_0306, intracellular, kmp_s_0500r_0306, kmp_s_1207r_0306, kms_s_0330r_0306, s_0330, s_0500, s_1207)
   with Keq_r_0306 = 0.6039, Vmax_r_0306 = 0.731496, kmp_s_0500r_0306 = 0.549, kmp_s_1207r_0306 = 0.549, kms_s_0330r_0306 = 0.549
   GENE_ASSOCIATION:YGL148W
79. cis-aconitate(3-) to isocitrate: cis-aconitate(3-) [intracellular] [intracellular] + water [intracellular] [intracellular] <=> isocitrate(3-) [intracellular] [intracellular]
   modifiers: cis-aconitate(3-) [intracellular] [intracellular], isocitrate(3-) [intracellular] [intracellular], water [intracellular] [intracellular]
   rate = intracellular * function_79(Keq_r_0307, Vmax_r_0307, intracellular, kmp_s_0847r_0307, kms_s_0501r_0307, kms_s_1434_br_0307, s_0501, s_0847, s_1434_b)
   with Keq_r_0307 = 2.00364, Vmax_r_0307 = 4.40553, kmp_s_0847r_0307 = 0.549, kms_s_0501r_0307 = 0.549, kms_s_1434_br_0307 = 0.549
   GENE_ASSOCIATION:YLR304C
80. citrate synthase: acetyl-CoA [intracellular] [intracellular] + oxaloacetate(2-) [intracellular] [intracellular] + water [intracellular] [intracellular] <=> citrate(3-) [intracellular] [intracellular] + coenzyme A [intracellular] [intracellular] + H+ [intracellular] [intracellular]
   modifiers: acetyl-CoA [intracellular] [intracellular], citrate(3-) [intracellular] [intracellular], coenzyme A [intracellular] [intracellular], H+ [intracellular] [intracellular], oxaloacetate(2-) [intracellular] [intracellular], water [intracellular] [intracellular]
   rate = intracellular * function_80(Keq_r_0328, Vmax_r_0328, intracellular, kmp_s_0507r_0328, kmp_s_0514r_0328, kmp_s_0763_br_0328, kms_s_0380r_0328, kms_s_1156r_0328, kms_s_1434_br_0328, s_0380, s_0507, s_0514, s_0763_b, s_1156, s_1434_b)
   with Keq_r_0328 = 1.1, Vmax_r_0328 = 13.2165, kmp_s_0507r_0328 = 0.549, kmp_s_0514r_0328 = 0.549, kmp_s_0763_br_0328 = 0.549, kms_s_0380r_0328 = 0.549, kms_s_1156r_0328 = 0.549, kms_s_1434_br_0328 = 0.549
   GENE_ASSOCIATION:(YNR001C or YPR001W) or YCR005C
81. citrate to cis-aconitate(3-): citrate(3-) [intracellular] [intracellular] <=> cis-aconitate(3-) [intracellular] [intracellular] + water [intracellular] [intracellular]
   modifiers: cis-aconitate(3-) [intracellular] [intracellular], citrate(3-) [intracellular] [intracellular], water [intracellular] [intracellular]
   rate = intracellular * function_81(Keq_r_0330, Vmax_r_0330, intracellular, kmp_s_0501r_0330, kmp_s_1434_br_0330, kms_s_0507r_0330, s_0501, s_0507, s_1434_b)
   with Keq_r_0330 = 0.6039, Vmax_r_0330 = 4.40547, kmp_s_0501r_0330 = 0.549, kmp_s_1434_br_0330 = 0.549, kms_s_0507r_0330 = 0.549
   GENE_ASSOCIATION:YLR304C
82. CTP synthase (NH3): ammonium [intracellular] [intracellular] + ATP [intracellular] [intracellular] + UTP [intracellular] [intracellular] <=> ADP [intracellular] [intracellular] + CTP [intracellular] [intracellular] + 2 H+ [intracellular] [intracellular] + phosphate [intracellular] [intracellular]
   modifiers: ADP [intracellular] [intracellular], ammonium [intracellular] [intracellular], ATP [intracellular] [intracellular], CTP [intracellular] [intracellular], H+ [intracellular] [intracellular], phosphate [intracellular] [intracellular], UTP [intracellular] [intracellular]
   rate = intracellular * function_82(Keq_r_0336, Vmax_r_0336, intracellular, kmp_s_0400r_0336, kmp_s_0521r_0336, kmp_s_0763_br_0336, kmp_s_1207r_0336, kms_s_0430r_0336, kms_s_0446r_0336, kms_s_1430r_0336, s_0400, s_0430, s_0446, s_0521, s_0763_b, s_1207, s_1430)
   with Keq_r_0336 = 0.521887, Vmax_r_0336 = 0.703339, kmp_s_0400r_0336 = 1.71907, kmp_s_0521r_0336 = 0.549, kmp_s_0763_br_0336 = 0.549, kmp_s_1207r_0336 = 0.549, kms_s_0430r_0336 = 0.549, kms_s_0446r_0336 = 1.09208, kms_s_1430r_0336 = 0.549
   GENE_ASSOCIATION:(YBL039C or YJR103W)
83. cystathionine beta-synthase: L-homocysteine [intracellular] [intracellular] + L-serine [intracellular] [intracellular] <=> L-cystathionine [intracellular] [intracellular] + water [intracellular] [intracellular]
   modifiers: L-cystathionine [intracellular] [intracellular], L-homocysteine [intracellular] [intracellular], L-serine [intracellular] [intracellular], water [intracellular] [intracellular]
   rate = intracellular * function_83(Keq_r_0338, Vmax_r_0338, intracellular, kmp_s_0888r_0338, kmp_s_1434_br_0338, kms_s_0917r_0338, kms_s_0943r_0338, s_0888, s_0917, s_0943, s_1434_b)
   with Keq_r_0338 = 1.1, Vmax_r_0338 = 0.18326, kmp_s_0888r_0338 = 0.549, kmp_s_1434_br_0338 = 0.549, kms_s_0917r_0338 = 0.549, kms_s_0943r_0338 = 0.549
   GENE_ASSOCIATION:YGR155W
84. cystathionine g-lyase: L-cystathionine [intracellular] [intracellular] + water [intracellular] [intracellular] <=> 2-oxobutanoate [intracellular] [intracellular] + ammonium [intracellular] [intracellular] + L-cysteine [intracellular] [intracellular]
   modifiers: 2-oxobutanoate [intracellular] [intracellular], ammonium [intracellular] [intracellular], L-cystathionine [intracellular] [intracellular], L-cysteine [intracellular] [intracellular], water [intracellular] [intracellular]
   rate = intracellular * function_84(Keq_r_0339, Vmax_r_0339, intracellular, kmp_s_0183r_0339, kmp_s_0430r_0339, kmp_s_0889r_0339, kms_s_0888r_0339, kms_s_1434_br_0339, s_0183, s_0430, s_0888, s_0889, s_1434_b)
   with Keq_r_0339 = 0.6039, Vmax_r_0339 = 0.719947, kmp_s_0183r_0339 = 0.549, kmp_s_0430r_0339 = 0.549, kmp_s_0889r_0339 = 0.549, kms_s_0888r_0339 = 0.549, kms_s_1434_br_0339 = 0.549
   GENE_ASSOCIATION:YAL012W
85. cystathionine gamma-synthase: L-cysteine [intracellular] [intracellular] + O-acetyl-L-homoserine [intracellular] [intracellular] <=> acetate [intracellular] [intracellular] + H+ [intracellular] [intracellular] + L-cystathionine [intracellular] [intracellular]
   modifiers: acetate [intracellular] [intracellular], H+ [intracellular] [intracellular], L-cystathionine [intracellular] [intracellular], L-cysteine [intracellular] [intracellular], O-acetyl-L-homoserine [intracellular] [intracellular]
   rate = intracellular * function_85(Keq_r_0340, Vmax_r_0340, intracellular, kmp_s_0369r_0340, kmp_s_0763_br_0340, kmp_s_0888r_0340, kms_s_0889r_0340, kms_s_1117r_0340, s_0369, s_0763_b, s_0888, s_0889, s_1117)
   with Keq_r_0340 = 0.6039, Vmax_r_0340 = 0.431968, kmp_s_0369r_0340 = 0.549, kmp_s_0763_br_0340 = 0.549, kmp_s_0888r_0340 = 0.549, kms_s_0889r_0340 = 0.549, kms_s_1117r_0340 = 0.549
   GENE_ASSOCIATION:(YJR130C or YML082W)
86. cytidylate kinase (CMP): ADP [intracellular] [intracellular] + CDP [intracellular] [intracellular] <=> ATP [intracellular] [intracellular] + CMP [intracellular] [intracellular]
   modifiers: ADP [intracellular] [intracellular], ATP [intracellular] [intracellular], CDP [intracellular] [intracellular], CMP [intracellular] [intracellular]
   rate = intracellular * function_86(Keq_r_0345, Vmax_r_0345, intracellular, kmp_s_0446r_0345, kmp_s_0511r_0345, kms_s_0400r_0345, kms_s_0481r_0345, s_0400, s_0446, s_0481, s_0511)
   with Keq_r_0345 = 0.698801, Vmax_r_0345 = 0.19019, kmp_s_0446r_0345 = 1.09208, kmp_s_0511r_0345 = 0.549, kms_s_0400r_0345 = 1.71907, kms_s_0481r_0345 = 0.549
   GENE_ASSOCIATION:
87. cytochrome P450 lanosterol 14-alpha-demethylase (NAD): 2 H+ [intracellular] [intracellular] + lanosterol [intracellular] [intracellular] + 3 NADH [intracellular] [intracellular] + 3 oxygen [intracellular] [intracellular] <=> 4,4-dimethyl-5alpha-cholesta-8,14,24-trien-3beta-ol [intracellular] [intracellular] + formate [intracellular] [intracellular] + 3 NAD(+) [intracellular] [intracellular] + 4 water [intracellular] [intracellular]
   modifiers: 4,4-dimethyl-5alpha-cholesta-8,14,24-trien-3beta-ol [intracellular] [intracellular], formate [intracellular] [intracellular], H+ [intracellular] [intracellular], lanosterol [intracellular] [intracellular], NAD(+) [intracellular] [intracellular], NADH [intracellular] [intracellular], oxygen [intracellular] [intracellular], water [intracellular] [intracellular]
   rate = intracellular * function_87(Keq_r_0347, Vmax_r_0347, intracellular, kmp_s_0268r_0347, kmp_s_0689r_0347, kmp_s_1082r_0347, kmp_s_1434_br_0347, kms_s_0763_br_0347, kms_s_0963r_0347, kms_s_1087r_0347, kms_s_1160r_0347, s_0268, s_0689, s_0763_b, s_0963, s_1082, s_1087, s_1160, s_1434_b)
   with Keq_r_0347 = 5726.73, Vmax_r_0347 = 0.12924, kmp_s_0268r_0347 = 0.549, kmp_s_0689r_0347 = 0.549, kmp_s_1082r_0347 = 1.50326, kmp_s_1434_br_0347 = 0.549, kms_s_0763_br_0347 = 0.549, kms_s_0963r_0347 = 0.549, kms_s_1087r_0347 = 0.0867353, kms_s_1160r_0347 = 0.549
   GENE_ASSOCIATION:((YHR007C and YIL043C and YNL111C) or (YHR007C and YKL150W and YNL111C))
88. D-arabinose 1-dehydrogenase (NAD): D-arabinono-1,4-lactone [intracellular] [intracellular] + H+ [intracellular] [intracellular] + NADH [intracellular] [intracellular] <=> D-arabinose [intracellular] [intracellular] + NAD(+) [intracellular] [intracellular]
   modifiers: D-arabinono-1,4-lactone [intracellular] [intracellular], D-arabinose [intracellular] [intracellular], H+ [intracellular] [intracellular], NAD(+) [intracellular] [intracellular], NADH [intracellular] [intracellular]
   rate = intracellular * function_88(Keq_r_0351, Vmax_r_0351, intracellular, kmp_s_0530r_0351, kmp_s_1082r_0351, kms_s_0529r_0351, kms_s_0763_br_0351, kms_s_1087r_0351, s_0529, s_0530, s_0763_b, s_1082, s_1087)
   with Keq_r_0351 = 34.7263, Vmax_r_0351 = 3.30331, kmp_s_0530r_0351 = 0.549, kmp_s_1082r_0351 = 1.50326, kms_s_0529r_0351 = 0.549, kms_s_0763_br_0351 = 0.549, kms_s_1087r_0351 = 0.0867353
   GENE_ASSOCIATION:YMR041C
89. D-arabinose 1-dehydrogenase (NADP): D-arabinose [intracellular] [intracellular] + NADP(+) [intracellular] [intracellular] <=> D-arabinono-1,4-lactone [intracellular] [intracellular] + H+ [intracellular] [intracellular] + NADPH [intracellular] [intracellular]
   modifiers: D-arabinono-1,4-lactone [intracellular] [intracellular], D-arabinose [intracellular] [intracellular], H+ [intracellular] [intracellular], NADP(+) [intracellular] [intracellular], NADPH [intracellular] [intracellular]
   rate = intracellular * function_89(Keq_r_0352, Vmax_r_0352, intracellular, kmp_s_0529r_0352, kmp_s_0763_br_0352, kmp_s_1096r_0352, kms_s_0530r_0352, kms_s_1091r_0352, s_0529, s_0530, s_0763_b, s_1091, s_1096)
   with Keq_r_0352 = 0.6039, Vmax_r_0352 = 3.30329, kmp_s_0529r_0352 = 0.549, kmp_s_0763_br_0352 = 0.549, kmp_s_1096r_0352 = 0.549, kms_s_0530r_0352 = 0.549, kms_s_1091r_0352 = 0.549
   GENE_ASSOCIATION:YBR149W
90. dCMP deaminase: ammonium [intracellular] [intracellular] + dUMP [intracellular] [intracellular] <=> dCMP [intracellular] [intracellular] + H+ [intracellular] [intracellular] + water [intracellular] [intracellular]
   modifiers: ammonium [intracellular] [intracellular], dCMP [intracellular] [intracellular], dUMP [intracellular] [intracellular], H+ [intracellular] [intracellular], water [intracellular] [intracellular]
   rate = intracellular * function_90(Keq_r_0357, Vmax_r_0357, intracellular, kmp_s_0569r_0357, kmp_s_0763_br_0357, kmp_s_1434_br_0357, kms_s_0430r_0357, kms_s_0624r_0357, s_0430, s_0569, s_0624, s_0763_b, s_1434_b)
   with Keq_r_0357 = 0.6039, Vmax_r_0357 = 0.0163349, kmp_s_0569r_0357 = 0.549, kmp_s_0763_br_0357 = 0.549, kmp_s_1434_br_0357 = 0.549, kms_s_0430r_0357 = 0.549, kms_s_0624r_0357 = 0.549
   GENE_ASSOCIATION:YHR144C
91. deoxyadenylate kinase: ADP [intracellular] [intracellular] + dADP [intracellular] [intracellular] <=> ATP [intracellular] [intracellular] + dAMP [intracellular] [intracellular]
   modifiers: ADP [intracellular] [intracellular], ATP [intracellular] [intracellular], dADP [intracellular] [intracellular], dAMP [intracellular] [intracellular]
   rate = intracellular * function_91(Keq_r_0360, Vmax_r_0360, intracellular, kmp_s_0446r_0360, kmp_s_0564r_0360, kms_s_0400r_0360, kms_s_0562r_0360, s_0400, s_0446, s_0562, s_0564)
   with Keq_r_0360 = 0.698801, Vmax_r_0360 = 0.015323, kmp_s_0446r_0360 = 1.09208, kmp_s_0564r_0360 = 0.549, kms_s_0400r_0360 = 1.71907, kms_s_0562r_0360 = 0.549
   GENE_ASSOCIATION:

This is Stanford2013 - Kinetic model of yeast metabolic network (standard) (BioModels BIOMD0000000496).

Organism: Saccharomyces cerevisiae
Publication: PMID 24324546
Annotated as: GO:0008152, GO:1901576

Stanford2013 - Kinetic model of yeast metabolic network (standard)
Large-scale model construction based on a logical layering of data such as reaction fluxes, metabolite concentrations, and kinetic constants.
This model is described in the article:
Systematic construction of kinetic models from genome-scale metabolic networks.
Stanford NJ, Lubitz T, Smallbone K, Klipp E, Mendes P, Liebermeister W.
PLoS ONE 2013; 8(11): e79195
Abstract:
The quantitative effects of environmental and genetic perturbations on metabolism can be studied in silico using kinetic models. We present a strategy for large-scale model construction based on a logical layering of data such as reaction fluxes, metabolite concentrations, and kinetic constants. The resulting models contain realistic standard rate laws and plausible parameters, adhere to the laws of thermodynamics, and reproduce a predefined steady state. These features have not been simultaneously achieved by previous workflows. We demonstrate the advantages and limitations of the workflow by translating the yeast consensus metabolic network into a kinetic model. Despite crudely selected data, the model shows realistic control behaviour, a stable dynamic, and realistic response to perturbations in extracellular glucose concentrations. The paper concludes by outlining how new data can continuously be fed into the workflow and how iterative model building can assist in directing experiments.
[corrections made to the model compared to the paper, optional] (part 4 of 16)